hsa-miR-624-3p
Homo sapiens, miRTarBase

Content: experimentally tested microRNA to target interactions; genes are those of the organism named

Repressed targets with strong evidence (2):
- FXN (frataxin): Luciferase reporter assay; PMID 23382970
- ZFAS1 (ZNFX1 antisense RNA 1): Luciferase reporter assay, Western blotting, Microarray, Immunohistochemistry (IHC), RNA-seq, Immunofluorescence, Flow cytometry; PMID 32547074

Weak evidence from HITS-CLIP, PMID 19536157 (2):
TMEM81 UTP15

Weak evidence from HITS-CLIP, PMID 23313552 (15):
RNF115, MTFMT, ZNF264, KMT2A, TTC21B, AGTRAP, ZNF652, OTUD3, PJVK, PARP2, FBXO45, CCSER2, CGAS, MGLL, SERINC1

Weak evidence from HITS-CLIP, PMID 23824327 (7):
- DEPTOR (DEP domain containing MTOR interacting protein)
- P2RY1 (purinergic receptor P2Y1)
- SLC16A10 (solute carrier family 16 member 10)
- SLC16A5 (solute carrier family 16 member 5)
- SMOC1 (SPARC related modular calcium binding 1)
- TMEM109 (transmembrane protein 109)
- YY2 (YY2 transcription factor)

Weak evidence from HITS-CLIP, PMID 27418678 (7):
- ARL5C (ARF like GTPase 5C)
- NFIB (nuclear factor I B)
- NRIP3 (nuclear receptor interacting protein 3)
- OSTM1 (osteoclastogenesis associated transmembrane protein 1)
- RBM43 (RNA binding motif protein 43)
- STK4 (serine/threonine kinase 4)
- TRIM38 (tripartite motif containing 38)

Weak evidence from Microarray, PMID 22942087 (3):
- CTNNB1 (catenin beta 1)
- PCDH19 (protocadherin 19)
- WNT5A (Wnt family member 5A)

Weak evidence from Microarray, PMID 23807165 (11):
- APAF1 (apoptotic peptidase activating factor 1)
- CADM2 (cell adhesion molecule 2)
- CASP10 (caspase 10)
- IL20 (interleukin 20)
- JAG2 (jagged canonical Notch ligand 2)
- KLF4 (KLF transcription factor 4)
- PPP6R3 (protein phosphatase 6 regulatory subunit 3)
- PTPN22 (protein tyrosine phosphatase non-receptor type 22)
- RAB22A (RAB22A, member RAS oncogene family)
- RRAS2 (RAS related 2)
- SMAD2 (SMAD family member 2)

Weak evidence from PAR-CLIP, PMID 20371350 (5):
- DDX3X (DEAD-box helicase 3 X-linked)
- PUS3 (pseudouridine synthase 3)
- CAPZA1 (capping actin protein of muscle Z-line subunit alpha 1)
- PTMA (prothymosin alpha)
- ADO (2-aminoethanethiol dioxygenase)

Weak evidence from PAR-CLIP, PMID 21572407 (7):
MMS22L, TRIM36, AGO3, PTBP1, CBFB, RAC1, PMAIP1

Weak evidence from PAR-CLIP, PMID 22012620 (7):
- SULT1B1 (sulfotransferase family 1B member 1)
- ZBTB37 (zinc finger and BTB domain containing 37)
- NR2E1 (nuclear receptor subfamily 2 group E member 1)
- SNTB2 (syntrophin beta 2)
- RHOBTB3 (Rho related BTB domain containing 3)
- NUP93 (nucleoporin 93)
- BRD7 (bromodomain containing 7)

Weak evidence from PAR-CLIP, PMID 22100165 (3):
MUCL3, TEAD1, ZNF451

Weak evidence from PAR-CLIP, PMID 23446348 (4):
- SUCNR1 (succinate receptor 1)
- TMEM242 (transmembrane protein 242)
- ARL5B (ARF like GTPase 5B)
- VSIG2 (V-set and immunoglobulin domain containing 2)

Weak evidence from PAR-CLIP, PMID 23592263 (8):
- INSIG1 (insulin induced gene 1)
- VMP1 (vacuole membrane protein 1)
- ISCA1 (iron-sulfur cluster assembly 1)
- ZFP36L1 (ZFP36 like 1 zinc finger CCCH-type)
- ZBTB40 (zinc finger and BTB domain containing 40)
- ZNF609 (zinc finger protein 609)
- SP100 (SP100 nuclear body protein)
- ALG9 (ALG9 alpha-1,2-mannosyltransferase)

Weak evidence from PAR-CLIP, PMID 23708386 (1):
- KRTAP4-9 (keratin associated protein 4-9)

Weak evidence from PAR-CLIP, PMID 24398324 (2):
- EPHB4 (EPH receptor B4)
- SRRT (serrate, RNA effector molecule)

Weak evidence from PAR-CLIP, PMID 26701625 (4):
ZNF747, EN1, DCUN1D3, IBA57

Weak evidence from PAR-CLIP, PMID 27292025 (14):
ATP5F1A, ZNF878, MAGEA3, TPGS1, GINM1, SLC24A3, ZNF713, ZNF324B, TXNDC16, YES1, DMPK, MAGEA6, NANOG, PPFIBP1
